Chorismate biosynthesis in Streptococcus equi subsp. zooepidemicus (strain H70)

Class: Metabolic intermediate biosynthesis

Sub-pathway: chorismate from D-erythrose 4-phosphate and phosphoenolpyruvate
Step 2 of 7: 3-dehydroquinate synthase, gene aroB (SZO_04630), UniProt C0MHD7, EC 4.2.3.4
  7-phospho-2-dehydro-3-deoxy-D-arabino-heptonate = 3-dehydroquinate + phosphate [RHEA:21968]
  Cofactors: Co(2+), Zn(2+), NAD(+)
  Location: Cytoplasm
  Evidence for the pathway: by sequence model
Step 3 of 7: 3-dehydroquinate dehydratase, gene aroD (SZO_10980), UniProt C0MGL4, EC 4.2.1.10
  3-dehydroquinate = 3-dehydroshikimate + H2O [RHEA:21096]
  Evidence for the pathway: by sequence model
Step 4 of 7: Shikimate dehydrogenase (NADP(+)), gene aroE (SZO_04610), UniProt C0MHD5, EC 1.1.1.25
  shikimate + NADP(+) = 3-dehydroshikimate + NADPH + H(+) [RHEA:17737]
  Function: Involved in the biosynthesis of the chorismate, which leads to the biosynthesis of aromatic amino acids. Catalyzes the reversible NADPH linked reduction of 3-dehydroshikimate (DHSA) to yield shikimate (SA).
  Evidence for the pathway: by sequence model
Step 6 of 7: 3-phosphoshikimate 1-carboxyvinyltransferase, gene aroA (SZO_13020), UniProt C0MCK4, EC 2.5.1.19
  3-phosphoshikimate + phosphoenolpyruvate => 5-O-(1-carboxyvinyl)-3-phosphoshikimate + phosphate [RHEA:21256]
  Location: Cytoplasm
  Evidence for the pathway: by sequence model
Step 7 of 7: Chorismate synthase, gene aroC (SZO_10970), UniProt C0MGL3, EC 4.2.3.5
  5-O-(1-carboxyvinyl)-3-phosphoshikimate = chorismate + phosphate [RHEA:21020]
  Cofactors: FMNH2
  Evidence for the pathway: by sequence model
